Pathway figure: Role and expression of proteins identified by proteomic analysis within NAD+ metabolism and signaling pathway
Paper: Quantitative Proteomic Analysis Reveals the Deregulation of Nicotinamide Adenine Dinucleotide Metabolism and CD38 in Inflammatory Bowel Disease. LongGui Ning, et al. Biomed Res Int. 2019;2019:3950628. PMC6507272, F3
Possible Homo sapiens genes, matched automatically to the figure's text: CD38, NADK, NAMPT, NADK2, NNT, NMRK1, NMRK2, NMNAT2, NMNAT3, NNMT, PNP, PARP9, NUDT12, NAPRT, ASPDH, NT5C2

Caption: The role and expression of proteins identified by proteomic analysis within NAD+ metabolism and signaling pathway. Red (green) rectangle represents proteins upregulated (downregulated) in IBD. Red (green) rectangle with red pentagram represents proteins upregulated (downregulated) in IBD with p value < 0.05. Yellow rectangle represents proteins that are unchanged between IBD and controls. Gray rectangle represents proteins undetected by proteomic analysis.
